Benzylsuccinate + Succinyl-CoA <=> Benzylsuccinyl-CoA + Succinate
KEGG reaction R05588

[Equation]
Benzylsuccinate + Succinyl-CoA <=> Benzylsuccinyl-CoA + Succinate

[Compounds]
  Succinate (C00042, C4H6O4)
  Succinyl-CoA (C00091, C25H40N7O19P3S)
  Benzylsuccinate (C09816, C11H12O4)
  Benzylsuccinyl-CoA (C09817, C32H46N7O19P3S)

[Substrate-product pairs]
  Succinate / Succinyl-CoA (RC00014)
  Benzylsuccinate / Benzylsuccinyl-CoA (RC00137)

[Pathways]
  Toluene degradation (map00623)
  Metabolic pathways (map01100)
  Microbial metabolism in diverse environments (map01120)
  Degradation of aromatic compounds (map01220)

[Modules]
  Toluene degradation, anaerobic, toluene => benzoyl-CoA (M00418)

[Enzymes]
  succinyl-CoA:(R)-benzylsuccinate CoA-transferase (EC 2.8.3.15)

[Orthologs]
  benzylsuccinate CoA-transferase BbsE subunit (bbsE, K07543)
  benzylsuccinate CoA-transferase BbsF subunit (bbsF, K07544)

[Comment]
  BbsE,BbsF

[Cross-references]
  RHEA: 16472
